AKTIP (Homo sapiens): relations recorded in PhosphoSitePlus

AKTIP has its phosphorylation controlled by TLK1 [PMID 35366279].